A drug

## Properties
  Formula: (C18H35O2)2. Ca
  Exact mass: 606.4900
  Mol weight: 607.02

## Efficacy
  Pharmaceutic aid (tablet and capsule lubricant)

Name of this drug: Calcium stearate (JP18/NF)
KEGG drug D03310

## Classification
  Drugs listed in the Japanese Pharmacopoeia > Chemicals

## Cross-references
  CAS: 1592-23-0
  PubChem: 17397461
  ChEBI: 190296
  LigandBox: D03310
  NIKKAJI: J7.521C
